MNXR142717: Cytochrome c oxidase, mitochondrial Complex IV

Reaction: 200 PMF [side 1] + superoxide [side 2] + 200 Ferricytochrome c [side 2] + 98 H2O [side 2] = 200 PMF [side 2] + 200 Ferrocytochrome C [side 2] + 50 O2 [side 2]
Not balanced or not checked. Transport between compartments.
Compounds:
- PMF (MNXM01; mnx:PMF), H, charge 1, SMILES [H+]
- superoxide (MNXM1107906; chebi:18421), O2, charge -1, SMILES [O][O-]
- Ferricytochrome c (MNXM731954; biggM:ficytC), C42H52FeN8O6S2, charge 1, SMILES CNC(=O)C(N)CSC(C)C1=C2/C=C3\N=C(/C=C4[N-]C(=C\C5=N/C(=C\C(=C1C)[N-]2)C(C)=C5CCC(=O)O)\C(CCC(=O)O)=C\4C)C(C(C)SCC(N)C(=O)NC)=C3C.[Fe+3]
- H2O (WATER; mnx:WATER), H2O, charge 0, SMILES [H]O[H]
- Ferrocytochrome C (MNXM1108006; biggM:focytC), C42H52FeN8O6S2, charge 0, SMILES CNC(=O)C(N)CSC(C)C1=C2/C=C3\N=C(/C=C4[N-]C(=C\C5=N/C(=C\C(=C1C)[N-]2)C(C)=C5CCC(=O)O)\C(CCC(=O)O)=C\4C)C(C(C)SCC(N)C(=O)NC)=C3C.[Fe+2]
- O2 (MNXM735438; chebi:15379), O2, charge 0, SMILES O=O

The same reaction in each source database:
- BiGG CYOOm3 (Cytochrome c oxidase, mitochondrial Complex IV): 4 H+ [cytosol] + 1.96 H2O H2O [mitochondrion] + 4 Ferricytochrome c [mitochondrion] + 0.02 Superoxide anion [mitochondrion] = 7.92 H+ [mitochondrion] + O2 O2 [mitochondrion] + 4 Ferrocytochrome C [mitochondrion]
- BiGG CYOOm3_cho (Cytochrome c oxidase, mitochondrial Complex IV): 1.96 H2O H2O [mitochondrion] + 4 Ferricytochrome c [mitochondrion] + 0.02 Superoxide anion [mitochondrion] + 4 H+ [im] = 7.92 H+ [mitochondrion] + O2 O2 [mitochondrion] + 4 Ferrocytochrome C [mitochondrion]
- BiGG CYOOm3i: 1.96 H2O H2O [mitochondrion] + 4 Ferricytochrome c [mitochondrion] + 0.02 Superoxide anion [mitochondrion] + 4 H+ [i] = 7.92 H+ [mitochondrion] + O2 O2 [mitochondrion] + 4 Ferrocytochrome C [mitochondrion]
